Organism: Homo sapiens

Regulation collected from pathway and interaction resources:
- CCNA2 (Cyclin-A2) acts on [this gene product] [HPRD, PhosphoSite, iPTMnet; PMID 9820826]
- CDK2 (Cyclin-dependent kinase 2) acts on [this gene product] [HPRD, PhosphoSite, iPTMnet; PMID 9820826]
- MYC (Myc proto-oncogene protein) inhibits [this gene product] [SPIKE; PMID 17093053]
- AR (Androgen receptor) represses transcription of [this gene product] [HTRIdb, SIGNOR, TRRUST, DoRothEA confidence D; PMID 16281084, 20610535]
- FOXO3 (Forkhead box protein O3) induces transcription of [this gene product] [ARACNe-GTEx, ExTRI, GEREDB, HTRI, HTRIdb, TFactS, DoRothEA confidence D; PMID 14734530, 18226221]
- EPAS1 (Endothelial PAS domain-containing protein 1) regulates transcription of [this gene product] [PAZAR; PMID 20061373]
- FOXP3 (Forkhead box protein P3) regulates transcription of [this gene product] [HTRIdb; PMID 20554955]
- HLX (H2.0-like homeobox protein) induces transcription of [this gene product] [ExTRI, TRRUST, DoRothEA confidence D; PMID 22897850]
- Transcription factors without a cited paper, each regulates transcription of [this gene product]: TP53 [PAZAR, RegNetwork, TRED, DoRothEA confidence A]
- hsa-miR-22-3p targets the mRNA of [this gene product] [miRTarBase, ncRDeathDB; PMID 25449431]
- hsa-miR-22-5p targets the mRNA of [this gene product] [ncRDeathDB; PMID 25449431]
- hsa-miR-301;hsa-miR-301a targets the mRNA of [this gene product] [miRTarBase; PMID 33760119]
- hsa-miR-372-3p targets the mRNA of [this gene product] [miRTarBase; PMID 22020335]
- hsa-miR-373-3p targets the mRNA of [this gene product] [miRTarBase; PMID 22020335]
- Phosphorylation at Thr158 by CCNA2 [HPRD, KEA; PMID 9820826]
- Phosphorylation at Ser159 by CDK2 [HPRD, PhosphoSite]
- Binding partners, no direction known: CNOT7 [HINT, HPRD, IntAct, Lit-BM-17; PMID 11136725, 30217970, 9820826, 11429045, 21900206, 27107012]; CNOT8 [HINT, HPRD, InnateDB, IntAct, Lit-BM-17, SPIKE; PMID 11136725, 25416956, 16189514, 20211142, 21900206, 31515488]

Intercellular roles and location: intracellular

Target: BTG1
Identifier: P62324
Protein name: Protein BTG1